Pyridoxal 5'-phosphate salvage in Ovis aries (Sheep)

Class: Cofactor metabolism

Sub-pathway: pyridoxal 5'-phosphate from pyridoxal
Step 1 of 1: Pyridoxal kinase, gene PDXK, UniProt P82197, EC 2.7.1.35
  pyridoxal + ATP => pyridoxal 5'-phosphate + ADP + H(+) [RHEA:10224]
  pyridoxamine + ATP => pyridoxamine 5'-phosphate + ADP + H(+) [RHEA:25104]
  pyridoxine + ATP => pyridoxine 5'-phosphate + ADP + H(+) [RHEA:25108]
  Cofactors: Zn(2+), Mg(2+)
  Regulation: Activated by K(+) (Probable). Activity is increased in the presence of Na(+) (By similarity).
  Location: Cytoplasm, cytosol
  Evidence for the pathway: by similarity

Sub-pathway: pyridoxamine 5'-phosphate from pyridoxamine
Step 1 of 1: Pyridoxal kinase, gene PDXK, UniProt P82197, EC 2.7.1.35
  pyridoxal + ATP => pyridoxal 5'-phosphate + ADP + H(+) [RHEA:10224]
  pyridoxamine + ATP => pyridoxamine 5'-phosphate + ADP + H(+) [RHEA:25104]
  pyridoxine + ATP => pyridoxine 5'-phosphate + ADP + H(+) [RHEA:25108]
  Cofactors: Zn(2+), Mg(2+)
  Regulation: Activated by K(+) (Probable). Activity is increased in the presence of Na(+) (By similarity).
  Location: Cytoplasm, cytosol
  Evidence for the pathway: by similarity

Sub-pathway: pyridoxine 5'-phosphate from pyridoxine
Step 1 of 1: Pyridoxal kinase, gene PDXK, UniProt P82197, EC 2.7.1.35
  pyridoxal + ATP => pyridoxal 5'-phosphate + ADP + H(+) [RHEA:10224]
  pyridoxamine + ATP => pyridoxamine 5'-phosphate + ADP + H(+) [RHEA:25104]
  pyridoxine + ATP => pyridoxine 5'-phosphate + ADP + H(+) [RHEA:25108]
  Cofactors: Zn(2+), Mg(2+)
  Regulation: Activated by K(+) (Probable). Activity is increased in the presence of Na(+) (By similarity).
  Location: Cytoplasm, cytosol
  Function: Catalyzes the phosphorylation of the dietary vitamin B6 vitamers pyridoxal (PL), pyridoxine (PN) and pyridoxamine (PM) to form pyridoxal 5'-phosphate (PLP), pyridoxine 5'-phosphate (PNP) and pyridoxamine 5'-phosphate (PMP), respectively (By similarity) (PubMed:14722069). PLP is the active form of vitamin B6, and acts as a cofactor for over 140 different enzymatic reactions (By similarity).
  Evidence for the pathway: by similarity
